Enzyme: SFM1
Species: Saccharomyces cerevisiae
Database: iPTMnet
Note: the organism is that of the substrates

Substrates (methylation sites) (1):
- RPS3 (40S ribosomal protein uS3 RPS3): R146 (UniProt); PMID 22650761
